Possible Homo sapiens genes, matched automatically to the figure's text: NLRP3, TH, IL1B

Caption: Dopaminergic modulation of immune responses in PD: DR‐dependent mechanism. Human and animal immune cells in the CNS and the periphery express all subtypes of dopamine receptors (DR): the D1‐like receptor subfamily (D1DR, D5DR) and the D2‐like receptor subfamily (D2DR, D3DR, D4DR). DA and dopaminergic mimetics target different immune components involved in neuroinflammation via a DR‐dependent mechanism: the nucleotide‐binding oligomerisation domain‐like receptor pyrin domain‐containing (NLRP)3 inflammasome, the renin–angiotensin system (RAS), NF‐kB signalling pathway ultimately impacting cell proliferation, adhesion, migration, apoptosis and the production of mediators (cytokines, NO). Microglia and astrocytes in CNS, and monocyte/macrophage, DC, T and B lymphocytes, naïve or polarised according to anti‐inflammatory (Treg) or pro‐inflammatory (Th1–Th17) phenotypes, and NK cells in the periphery all may be affected by D1‐like and D2‐like receptor activation. Both pro‐inflammatory and anti‐inflammatory roles have been observed depending on the type of immune cells, the species‐specificity (human or animal) or the specific state of the inflammatory condition. The figure was created with BioRender.com.
Paper: Dopaminergic regulation of inflammation and immunity in Parkinson's disease: friend or foe?. Alessia Furgiuele, et al. Clin Transl Immunology. 2023;12(10):e1469. PMC10540835, F1
Pathway figure: Dopaminergic regulation of inflammation and immunity in Parkinson's disease: friend or foe?
